Pyrimidine de novo synthesis pathway
Functional Analysis of the Pyrimidine de Novo Synthesis Pathway in Solanaceous Species. Michael Schröder, et al. Plant Physiol. 2005 Aug;138(4):1926-1938. PMC1183384, F1

Pyrimidine de novo synthesis pathway. The orotate pathway of pyrimidine de novo synthesis is the formation of UMP from carbamoyl phosphate, Asp, and phosphoribosyl pyrophosphate. The pathway consists of the six enzymatic reactions catalyzed by carbamoyl phosphate synthase (CPSase), Asp transcarbamoylase (ATCase), dihydro orotase (DHOase), dihydro orotate dehydrogenase (DHODH), and, finally, UMP synthase (UMPSase).

Candidate Homo sapiens genes, from OCR of the figure and alias matching: STX8
